ANXA5 (annexin A5)
Signalling relations curated in SPIKE. Organism: Homo sapiens.

Interacts with: COL2A1 (IP) [PMID 16189514]; ITGB5 (IP) [PMID 16189514]; EIF4G1 (IP) [PMID 16169070]; DNMT1 [PMID 8667030]; SUPT4H1 (IP) [PMID 16169070]; H2AX (IP) [PMID 20000738]; FDFT1 (IP) [PMID 16169070]; ACTG1 (IP) [PMID 16189514]